N-acetylgalactosamine kinase (gene GALK2, UniProt Q01415, HMDBP01140, locus 15q21.1-q21.2); also called GalNAc kinase, Galactokinase 2

Organism: Homo sapiens
Type: enzyme
EC: 2.7.1.157
General function: Involved in galactokinase activity
Specific function: Acts on GalNAc. Also acts as a galactokinase when galactose is present at high concentrations. May be involved in a salvage pathway for the reutilization of free GalNAc derived from the degradation of complex carbohydrates.
Domains: GHMP_kinases_C (PF08544), GHMP_kinases_N (PF00288), GalKase_gal_bdg (PF10509)

Reactions:
reaction R01092 (experimental data)

Associated metabolites:
N-Acetylgalactosamine; D-Galactose; Adenosine triphosphate; Galactose 1-phosphate; ADP; N-Acetyl-b-D-galactosamine; N-acetyl-alpha-D-galactosamine 1-phosphate; beta-D-Galactose

Pathways:
Amino sugar and nucleotide sugar metabolism (map00520); Galactose metabolism (map00052)

Gene Ontology:
Biological process: galactose metabolic process
Cellular component: cytoplasm
Component: cytoplasm; intracellular part; cell part
Function: galactokinase activity; phosphotransferase activity, alcohol group as acceptor; atp binding; adenyl ribonucleotide binding; adenyl nucleotide binding; purine nucleoside binding; nucleoside binding; kinase activity; transferase activity, transferring phosphorus-containing groups; transferase activity; binding; catalytic activity
Molecular function: ATP binding; galactokinase activity; N-acetylgalactosamine kinase activity
Process: metabolic process; cellular metabolic process; small molecule metabolic process; alcohol metabolic process; monosaccharide metabolic process; carbohydrate phosphorylation; hexose metabolic process; galactose metabolic process; phosphorus metabolic process; phosphate metabolic process; phosphorylation

References:
PMID 15489334, PMID 1438294, PMID 7542884, PMID 8798585